Enzyme: Transferred to 6.3.4.21
EC 2.4.2.11
Class: Transferases > Glycosyltransferases > Pentosyltransferases

[Comment]
  Transferred entry: nicotinate phosphoribosyltransferase. Now EC 6.3.4.21, nicotinate phosphoribosyltransferase.

[History]
  EC 2.4.2.11 created 1961, deleted 2013
